A KEGG ortholog group

Functional classification
  KEGG Orthology (KO) > Brite Hierarchies > Protein families: genetic information processing > Membrane trafficking
  Membrane trafficking > Endosome - Golgi transport > Others > AP-4 complex

This ortholog is AP-4 complex accessory subunit Tepsin.
KEGG ortholog K27312
Symbol: TEPSIN

Genes in model organisms
  Homo sapiens (human): TEPSIN
  Mus musculus (house mouse): Tepsin
  Rattus norvegicus (rat): Tepsin
  Danio rerio (zebrafish): tepsin

Cross-references
  TC: 9.B.278.1.5

References
  Borner GH et al. Multivariate proteomic profiling identifies novel accessory proteins of coated vesicles. J Cell Biol 197:141-60 (2012) doi:10.1083/jcb.201111049
